PLA2G2E (Homo sapiens): relations recorded in Recon X
These relations were computed from reaction records, so a cited paper may support only one of the underlying steps.

PLA2G2E catalyses a step that follows the step catalysed by ABCB4 [PMID 7912658, 8300559, 9188469, 9272153, 9886417, 10455175 and 4 more].
PLA2G2E catalyses a step that precedes the step catalysed by SLC27A4 [PMID 9, 2009, 8300559, 9188469, 9272153, 9886417 and 7 more].
PLA2G2E controls consumption of 1,2-diacyl-sn-glycero-3-phosphocholine(1+) [PMID 8300559, 9188469, 9272153, 9886417, 10455175, 10681567 and 2 more].
PLA2G2E controls production of lysophosphatidylcholine [PMID 8300559, 9188469, 9272153, 9886417, 10455175, 10681567 and 2 more].